Complex: CDC48-RAD23-UFD2 complex
Organism: Saccharomyces cerevisiae S288C
Complex Portal accession: CPX-1323

A type II AAA ATPase that is involved in the dislocation/extraction step of its substrate proteins from cellular structures or multiprotein complexes into the cytosol where they are largely degraded by the proteasome.. Role in the escort pathway of proteasomal protein degradation, linking the ubiquitylation of specific substrates directly to their delivery to the proteasome. Oligo-ubiquitylated substrates are recognized and extracted by CDC48. UFD2 modifies the client proteins with lys-48-linked chains of four to six ubiquitins. RAD23 is recruited to the ternary complex, in which its UBL domain associates with UFD2, and then CDC48 remodels the complex to release the RAD23-ubiquitylated substrate complex which binds to the proteasome and delivers the substrate for degradation.

Properties: CDC48 has two AAA domains, D1 and D2 that form two stacked hexameric rings with a central channel. Substrate proteins are unfolded, or stripped from partners or membranes, by inserting them into the D1 pore and threading them through the central channel followed by ejection from the D2 pore. The active hexamer is in a stair-case configuration that enables threading to be driven by a hand-over-hand mechanism in which ATP hydrolysis in the subunit at the bottom of the CDC48 spiral triggers the detachment of this subunit from the spiral and induces its reattachment to the substrate peptide at the top.

Gene Ontology: ERAD pathway (GO:0036503); proteasome binding (GO:0070628)

Components:
- CDC48 (AAA family ATPase involved in ubiquitin-mediated protein degradation CDC48, UniProt P25694), 6 copies
- RAD23 (UV excision repair protein RAD23, UniProt P32628)
- UFD2 (E4 ubiquitin-protein ligase UFD2, UniProt P54860)

PDB structures: 3M62
Evidence: physical interaction evidence used in manual assertion (ECO:0000353); intact:EBI-15938317
References: PMID 28069863